Tumor Cell–Driven Mechanisms Regulating TILs Infiltration in the TNBC Microenvironment
Tumor-infiltrating lymphocytes in triple-negative breast cancer: molecular mechanisms, spatial regulation, and therapeutic implications. Yuefeng Li, et al. Breast Cancer Res. 2026 Apr 26;28(NA). PMC13267720, F1

Tumor Cell–Driven Mechanisms Regulating TILs Infiltration in the TNBC Microenvironment. This schematic illustrates tumor-intrinsic pathways centered on cGAS–STING that regulate TIL recruitment and effector function in TNBC. Blue arrows indicate promotion, red T-shaped arrows indicate tumor-intrinsic inhibition, and black T-shaped arrows indicate inhibition by therapeutic interventions. Key molecular components are labeled directly in the figure; this legend focuses on the functional relationships and regulatory logic

Text mining of the figure suggests these Homo sapiens genes: BRCA1, CCNE1, IRF3, PTEN, CXCL11, CCL8, CXCL10, MYC, STAT2, IRF9
